Protein glycosylation in Eustoma russellianum (Showy prairie gentian) (Eustoma grandiflorum)

Class: Protein modification

Member: Probable UDP-N-acetylglucosamine--peptide N-acetylglucosaminyltransferase SPINDLY, gene SPY, UniProt Q8LP10, EC 2.4.1.255
  L-seryl-[protein] + UDP-N-acetyl-alpha-D-glucosamine = 3-O-(N-acetyl-beta-D-glucosaminyl)-L-seryl-[protein] + UDP + H(+) [RHEA:48904]
  L-threonyl-[protein] + UDP-N-acetyl-alpha-D-glucosamine = 3-O-(N-acetyl-beta-D-glucosaminyl)-L-threonyl-[protein] + UDP + H(+) [RHEA:48908]
  Location: Nucleus
  Function: Probable O-linked N-acetylglucosamine transferase (OGT) involved in various processes such as gibberellin (GA) signaling pathway. OGTs catalyze the addition of nucleotide-activated sugars directly onto the polypeptide through O-glycosidic linkage with the hydroxyl of serine or threonine. Probably acts by adding O-linked sugars to yet unknown proteins (By similarity). May function as a negative regulator of GA signal transduction during vernalization, inhibiting adventitious shoot elongation during vernalization.
